DIP2A (DIP2 disco-interacting protein 2 homolog A (Drosophila))
Signalling relations curated in SPIKE. Organism: Homo sapiens.

Upstream: MYC inhibits (-) DIP2A by transcription regulation. MYC putative target genes [Zeller 2006, PMID 17093053]
Interacts with: DAB2 (IP) [PMID 16713569]